11 reactions in ModelSEED biochemistry, ordered through shared intermediates.

1. limonene,NAD(P)H:oxygen oxidoreductase (rxn25551): O2 + H+ + Limonene + NADH-P-OR-NOP <=> H2O + 4S-limonene-1-2-epoxides + NAD-P-OR-NOP. EC 1.14.13.107
2. (4S)-limonene-1,2-epoxide hydrolase (rxn25555): H2O + 4S-limonene-1-2-epoxides <=> (1R,2R,4S)-Limonene-1,2-diol. EC 3.3.2.8
3. (1R,2R,4S)-menth-8-ene-1,2-diol:NAD+ 2-oxidoreductase (rxn16225): NAD + (1R,2R,4S)-Limonene-1,2-diol <=> NADH + H+ + (1R,4S)-1-Hydroxy-2-oxolimonene. EC 1.1.1.297; dG'0 2.2 +/- 0.4 kcal/mol (eQuilibrator)
4. (1R,4S)-1-hydroxymenth-8-en-2-one,NADPH:oxygen oxidoreductase (rxn16227): NADPH + O2 + H+ + (1R,4S)-1-Hydroxy-2-oxolimonene => H2O + NADP + (4S)-7-Hydroxy-4-isopropenyl-7-methyl-2-oxo-oxepanone. EC 1.14.13.105
5. R09391 (rxn16228): (4S)-7-Hydroxy-4-isopropenyl-7-methyl-2-oxo-oxepanone => H+ + (3S)-3-Isopropenyl-6-oxoheptanoate. EC 1.14.13.105
6. RXN-9423.c (rxn25562): ATP + CoA + (3S)-3-Isopropenyl-6-oxoheptanoate <=> ADP + Phosphate + (3S)-3-Isopropenyl-6-oxoheptanoyl-CoA. dG'0 0.7 +/- 0.4 kcal/mol (eQuilibrator)
7. limonene,NAD(P)H:oxygen oxidoreductase (rxn37416): NADPH + O2 + H+ + Limonene => H2O + NADP + (-)-(1S,4S)-limonene-1,2- epoxide. EC 1.14.13.107
8. limonene,NAD(P)H:oxygen oxidoreductase (rxn37417): NADH + O2 + H+ + Limonene => H2O + NAD + (-)-(1S,4S)-limonene-1,2- epoxide. EC 1.14.13.107
9. limonene,NAD(P)H:oxygen oxidoreductase (rxn37418): NADPH + O2 + H+ + Limonene => H2O + NADP + (-)-(1R,4S)-limonene-1,2- epoxide. EC 1.14.13.107
10. limonene,NAD(P)H:oxygen oxidoreductase (rxn37419): NADH + O2 + H+ + Limonene => H2O + NAD + (-)-(1R,4S)-limonene-1,2- epoxide. EC 1.14.13.107
11. RXN-9411.c (rxn25553): 2,6-dichloroindophenol + (1R,2R,4S)-Limonene-1,2-diol => Reduced 2,6-Dichlorophenolindophenol + (1R,4S)-1-Hydroxy-2-oxolimonene

These steps belong to the MetaCyc pathway limonene degradation II (L-limonene).
Classes: Limonene Degradation; Terpenoid Degradation; Secondary Metabolite Degradation; Degradation/Utilization/Assimilation